Drug: Anticoagulant citrate phosphate dextrose (USP)
KEGG drug D02955
Also called: Sodium citrate hydrate, citric acid hydrate, glucose and potassium phosphate, monobasic; CPD solution; Karmi C (TN)

Properties
* Component: (Citric acid, anhydrous | Citric acid monohydrate), (Sodium citrate | Sodium citrate hydrate), Sodium phosphate, monobasic, Dextrose

Efficacy
* Anticoagulant (for storage of whole blood)

Products
* ANTICOAGULANT CITRATE PHOSPHATE DEXTROSE (CPD) BLOOD-PACK UNITS IN PL 146 PLASTIC (Fenwal)

Comment
* A sterile solution of Citric acid, Sodium citrate, Monobasic sodium phosphate, and Dextrose in water for injection
* Product: D02955<US>
* Product (mixture): D08745<JP/US>

Cross-references
* PubChem: 17397112
